Important steps of the phenylpropanoid pathway in the formation of methyleugenol, safrole, and myristicin and the formation of toluene
Transcriptional response of Asarum heterotropoides Fr. Schmidt var. mandshuricum (Maxim.) Kitag. leaves grown under full and partial daylight conditions. Zhiqing Wang, et al. BMC Genomics. 2021;22:16. PMC7788892, F5

Important steps of the phenylpropanoid pathway in the formation of methyleugenol, safrole, and myristicin and the formation of toluene. Where CAD = cinnamyl alcohol dehydrogenase, CAAT = coniferyl alcohol acyl transferase, PER25 = peroxidase 25, IGS = isoeugenol synthase, EGS = eugenol synthase, EOMT = eugenol O-methyltransferase, and CYP719As = cytochrome-450719As. Red colour shows the upregulation of DEGs in Asarum leaves in full sunlight conditions

Candidate Homo sapiens genes, from OCR of the figure and alias matching: CAD, LGSN
